Checkpoint
Organism: Homo sapiens
Source: ICELLNET complex, family

Members (67):
- BTLA, CD160, CD226, CD27, CD274, CD28, CD40, CD40LG, CD70, CD80, CD86, CD96, CEACAM1, CLEC4G, CTLA4, FGL1, HAVCR2, HHLA2, HLA-A, HLA-B, HLA-C, HLA-DPA1, HLA-DPB1, HLA-DQA1, HLA-DQA2, HLA-DQB1, HLA-DQB2, HLA-DRA, HLA-DRB1, HLA-DRB3, HLA-DRB4, HLA-DRB5, HLA-F, HLA-G, HMGB1, ICOS, ICOSLG, KIR2DL1, KIR2DL2, KIR2DL3, KIR2DL4, KIR3DL1, KIR3DL2, KIR3DL3, LAG3, LGALS3, LGALS9, NCR3, NCR3LG1, NECTIN1
- NECTIN2, NECTIN3, PDCD1, PDCD1LG2, PVR, PVRIG, TAFA2, TIGIT, TMIGD2, TNFRSF14, TNFRSF18, TNFRSF4, TNFRSF9, TNFSF18, TNFSF4, TNFSF9, VTCN1